MNXR148465: S-Adenosyl-L-methionine:histone-L-lysine N6-methyltransferase

Reaction: S-adenosyl-L-homocysteine (MNXM1102167) + Histone N6-methyl-L-lysine (MNXM1669) + 2 H(+) (MNXM1) = S-adenosyl-L-methionine (MNXM1363767) + Histone-L-lysine (MNXM729238)
Mass and charge balanced.
Compounds:
- S-adenosyl-L-homocysteine (MNXM1102167; chebi:57856), C14H20N6O5S, charge 0, SMILES NC1=NC=NC2=C1N=CN2[C@@H]1O[C@H](CSCC[C@H]([NH3+])C(=O)[O-])[C@@H](O)[C@H]1O
- Histone N6-methyl-L-lysine (MNXM1669; keggC:C03702), C8H15N3O2*2, charge 0, SMILES [*]NC(=O)[C@H](CCCCNC)NC([*])=O
- H(+) (MNXM1; mnx:PROTON), H, charge 1, SMILES [H+]
- S-adenosyl-L-methionine (MNXM1363767; chebi:59789), C15H23N6O5S, charge 1, SMILES C[S+](CC[C@H]([NH3+])C(=O)[O-])C[C@H]1O[C@@H](N2C=NC3=C2N=CN=C3N)[C@H](O)[C@@H]1O
- Histone-L-lysine (MNXM729238; seedM:cpd12101), C7H14N3O2*2, charge 1, SMILES [*]NC(=O)[C@H](CCCC[NH3+])NC([*])=O
EC numbers: 2.1.1.43 (Transferred entry: 2.1.1.354)

The same reaction in each source database:
- ModelSEED rxn06537 (S-Adenosyl-L-methionine:histone-L-lysine N6-methyltransferase; R03938; S-adenosyl-L-methionine:histone-L-lysine 6-N-methyltransferase; S-adenosyl-L-methionine:histone-L-lysine N6-methyltransferase; histone H1-specific S-adenosylmethionine:protein-lysine N-methyltransferase; histone-lysine N-methyltransferase; protein (lysine) methyltransferase; protein methylase 3; protein methylase III; protein methyltransferase II; protein-lysine N-methyltransferase): S-Adenosyl-L-methionine + Histone-L-lysine = S-Adenosyl-homocysteine + H+ + Histone N6-methyl-L-lysine
- ModelSEED rxn27929 (HISTONE-LYSINE-N-METHYLTRANSFERASE-RXN.n; S-Adenosyl-L-methionine:histone-L-lysine N6-methyltransferase; S-adenosyl-L-methionine:histone-L-lysine 6-N-methyltransferase; S-adenosyl-L-methionine:histone-L-lysine N6-methyltransferase; histone H1-specific S-adenosylmethionine:protein-lysine N-methyltransferase; histone-lysine N-methyltransferase; protein (lysine) methyltransferase; protein methylase 3; protein methylase III; protein methyltransferase II; protein-lysine N-methyltransferase): S-Adenosyl-L-methionine + Histone-L-lysine = S-Adenosyl-homocysteine + H+ + Histone N6-methyl-L-lysine
